MUS81-EME1 structure-specific endonuclease complex
Organism: Homo sapiens
Complex Portal accession: CPX-511
Also called: MUS81-MMS4 endonuclease complex; Deoxyribonuclease complex MUS81-MMS4; MUS81 complex; Deoxyribonuclease complex MUS81-EME1
Assembly: Heterodimer

Structure-specific endonuclease that plays an important role in rescuing stalled replication forks and resolving the mitotic recombination intermediates. The complex recognizes the branched DNA intermediates and typically cleaves 3-6 base pairs of the 5-prime regions of the junction crossover point. Preferentially cleaves four-way DNA junctions, such as nicked Holliday Junctions (nHJs), D-loops, 3-prime flap DNA substrates that contain an exposed 5-prime DNA strand end at or close to the junction crossover point and replication forks, via the “nick and counternick” mechanism. DNA binding induces conformational changes in the linkers connecting the nuclease and HhH2 domains of MUS81 and EME1, which transforms the complex from a compact to an open state. These changes unmask the hydrophobic wedge that separates pre‐ and post‐nick duplex and create the 5-prime end binding pocket facilitating the DNA substrate bending by the complex, ultimately placing the incision strand at the active site of MUS81.

Properties: The two subunits form a clamp around the minor and major grooves of the DNA at the nicked-site: the 36-residue linker of Eme1 (residues 368-403) and the 5-prime end binding pocket and the wedge of MUS81 play crucial roles in substrate recognition and nuclease activity. Buried surface area = 7094 A2.

Gene Ontology: endodeoxyribonuclease complex (GO:1905347); endodeoxyribonuclease activity (GO:0004520); 3'-flap-structured DNA binding (GO:0070337); double-strand break repair (GO:0006302); replication fork processing (GO:0031297); nuclear replication fork (GO:0043596)

Components:
magnesium(2+) (CHEBI:18420), 2 copies
EME1 (Structure-specific endonuclease subunit EME1, UniProt Q96AY2), 1 copy
MUS81 (Structure-specific endonuclease subunit MUS81, UniProt Q96NY9), 1 copy

EC: 3.1.22
Reactome: R-HSA-8933490
PDB structures: 4p0p, 4p0s, 4p0q, 4p0r, 9f9m, 9f98, 9f99, 9f9k, 2zix, 9f9a, 9f9l
hu.MAP: huMAP3_00776.1
Evidence: physical interaction evidence used in manual assertion (ECO:0000353); intact:EBI-9550221
References: PMID 18413719, PMID 24733841